Caption: Schematics of carbon and nitrogen metabolic pathways with key enzymes, metabolites, and transporters in determinate nodules and indeterminate nodules. Sucrose in the plant cytosol is split into glucose and fructose by AI or UDP-Glc and fructose via SS, which is then catabolized via glycolysis to PEP. Carbon from PEP and carbonic acid is diverted to OAA and then malate by PEPC and the neMDH, respectively. OAA may be further converted to succinate or fumarate. Carbon sources are transported across the peribacteroid and bacteroid membranes and enter the TCA cycle in the bacteroid to be metabolized. Transport of inorganic ions and cofactors required for SNF across the SM is indicated. The ammonia produced by the SNF is transported back to the plant and assimilated by GS and GOGAT into Gln and Glu (blue arrows). In indeterminate nodules, Glu and Gln are further converted to Asp and Asn by AAT and AS, respectively (red arrows). In determinate nodules, Gln enters purine synthesis pathway and is converted to ureides (brown arrows). AI, alkaline invertase; UDP-Glc, UDP-glucose; SS, sucrose synthase; PEP, phosphoenolpyruvate; OAA, oxaloacetate; PEPC, PEP-carboxylase; MDH, malate dehydrogenase; PHB, polyhydroxybutyrate; AAT, aspartate aminotransferase; AS, asparagine synthetase; ASP, aspartate; ASN, asparagine.
Paper: Interaction and Regulation of Carbon, Nitrogen, and Phosphorus Metabolisms in Root Nodules of Legumes. Ailin Liu, et al. Front Plant Sci. 2018;9:1860. PMC6305480, FIGURE 1
Pathway figure: Schematics of carbon and nitrogen metabolic pathways with key enzymes, metabolites, and transporters in determinate nodules and indeterminate nodules
